SCO4118 regulon
Streptomyces coelicolor A3(2), Abasy Atlas

Activated targets (3):
- SCO3925, transcriptional regulator: strong evidence
- SCO2907, PTS transmembrane component: strong evidence
- actII-4 (SCO5085), actinorhodin cluster activator protein: strong evidence
